2 reactions in ModelSEED biochemistry, ordered through shared intermediates.

1. GDP-D-glycero-alpha-D-manno-heptose => H2O + GDP-4-oxo,6-deoxy-D-lyxo-heptose
  GDP-manno-heptose 4,6-dehydratase, rxn45682; dG'0 -12.7 +/- 0.5 kcal/mol (eQuilibrator)
2. H+ + NADH-P-OR-NOP + GDP-4-oxo,6-deoxy-D-lyxo-heptose <=> NAD-P-OR-NOP + GDP-6-deoxy-D-manno-heptose
  unnamed reaction, rxn44380

Name of this MetaCyc pathway: GDP-6-deoxy-D-manno-heptose biosynthesis
Classes: GDP-sugar Biosynthesis; Sugar Nucleotide Biosynthesis; Sugar Biosynthesis; Carbohydrate Biosynthesis
Contained in: GDP-6-deoxy-D-altro-heptose biosynthesis